O(3)-[beta-D-galactosyl-(1->3)-N-acetyl-alpha-D-galactosaminyl]-L-threonyl-[protein] (cpd42586) in ModelSEED biochemistry

Formed in:
- UDP-D-galactopyranose + 3-O-[N-acetyl-alpha-D-galactosaminyl]-L-threonyl-[protein] <=> UDP + H+ + O(3)-[beta-D-galactosyl-(1->3)-N-acetyl-alpha-D-galactosaminyl]-L-threonyl-[protein] (rxn54045)
Consumed in:
- H2O + O(3)-[beta-D-galactosyl-(1->3)-N-acetyl-alpha-D-galactosaminyl]-L-threonyl-[protein] <=> beta-D-Galactopyranosyl-(1->3)-N-acetyl-D-galactosamine + L-threonyl-[protein] (rxn53718)
- CMP-N-acetylneuraminate + O(3)-[beta-D-galactosyl-(1->3)-N-acetyl-alpha-D-galactosaminyl]-L-threonyl-[protein] <=> CMP + H+ + 3-O-[N-acetyl-alpha-neuraminyl-(2->3)-beta-D-galactosyl-(1->3)-N-acetyl-alpha-D-galactosaminyl]-L-threonyl-[protein] (rxn54048)
- UDP-N-acetylglucosamine + O(3)-[beta-D-galactosyl-(1->3)-N-acetyl-alpha-D-galactosaminyl]-L-threonyl-[protein] <=> UDP + H+ + 3-O-{beta-D-galactosyl-(1->3)-[N-acetyl-beta-D-glucosaminyl-(1->6)]-N-acetyl-alpha-D-galactosaminyl}-L-threonyl-[protein] (rxn54050)